Pathway: protein lipoylation via endogenous pathway
Organism: Nitratidesulfovibrio vulgaris (strain DSM 19637 / Miyazaki F) (Desulfovibrio vulgaris)

Class: Protein modification

Sub-pathway: protein N(6)-(lipoyl)lysine from octanoyl-[acyl-carrier-protein]
Step 1 of 2: Octanoyltransferase, gene lipB (DvMF_1400), UniProt B8DRR1, EC 2.3.1.181
  octanoyl-[ACP] + L-lysyl-[protein] = N(6)-octanoyl-L-lysyl-[protein] + holo-[ACP] + H(+) [RHEA:17665]
  Location: Cytoplasm
  Function: Catalyzes the transfer of endogenously produced octanoic acid from octanoyl-acyl-carrier-protein onto the lipoyl domains of lipoate-dependent enzymes. Lipoyl-ACP can also act as a substrate although octanoyl-ACP is likely to be the physiological substrate.
  Evidence for the pathway: by sequence model
